MNXR167161: [ribosomal protein uS12] (aspartate(89)-C(3))-methylthiotransferase

Reaction: L-aspartate(89)-[ribosomal protein uS12]-methanesulfate + AH2 + S-adenosyl-L-methionine = 3-methylsulfanyl-L-aspartate(89)-[ribosomal protein uS12]-hydrogen + 5'-deoxyadenosine + A + L-methionine
Not balanced or not checked.
EC numbers: 2.8.4.4 ([ribosomal protein uS12] (aspartate(89)-C(3))-methylthiotransferase)

The same reaction in each source database:
- Rhea 36351: L-aspartate(89)-[ribosomal protein uS12]-methanesulfate + AH2 + S-adenosyl-L-methionine = 3-methylsulfanyl-L-aspartate(89)-[ribosomal protein uS12]-hydrogen + 5'-deoxyadenosine + L-methionine + A + H(+)
